Xylogalacturonan (cpd28354) in ModelSEED biochemistry

formula C28H37O25R2, charge -3; SMILES *[C@@H]1[C@H](O[C@@H]2OC[C@@H](O)[C@H](O)[C@H]2O)[C@@H](O)[C@@H](O[C@@H]2[C@H](O)[C@@H](O)[C@@H](O[C@@H]3[C@H](O[C@@H]4OC[C@@H](O)[C@H](O)[C@H]4O)[C@@H](O)[C@@H](*)O[C@@H]3C(=O)[O-])O[C@@H]2C(=O)[O-])O[C@@H]1C(=O)[O-]

Synonyms: a xylogalacturonan

MetaCyc Xylogalacturonan

Formed in:
- UDP-xylose + 1-4-alpha-D-galacturonosyl <=> UDP + Xylogalacturonan (rxn25681, EC 2.4.2.41)
Consumed in:
- 2 H2O + Xylogalacturonan <=> D-Galacturonate + beta-Xyl-(1->3)-D-GalA (rxn44777)